hydroxyisourate hydrolase
EC 3.5.2.17
Class: Hydrolases > Acting on carbon-nitrogen bonds, other than peptide bonds > In cyclic amides
Systematic name: 5-hydroxyisourate amidohydrolase
Also called: HIUHase; 5-hydroxyisourate hydrolase

## Reaction
5-hydroxyisourate + H2O = 5-hydroxy-2-oxo-4-ureido-2,5-dihydro-1H-imidazole-5-carboxylate

## Reactions in KEGG
5-Hydroxyisourate + H2O <=> 5-Hydroxy-2-oxo-4-ureido-2,5-dihydro-1H-imidazole-5-carboxylate (R06601)

## Substrates
5-hydroxyisourate; H2O

## Products
5-hydroxy-2-oxo-4-ureido-2,5-dihydro-1H-imidazole-5-carboxylate

## Pathways
Purine metabolism (map00230)
Metabolic pathways (map01100)
Microbial metabolism in diverse environments (map01120)

## Comment
The reaction is the first stage in the conversion of 5-hydroxyisourate into S-allantoin. This reaction will also occur spontaneously but more slowly.

## Orthologs
5-hydroxyisourate hydrolase (uraH, pucM, K07127): E. coli hiuH
5-hydroxyisourate hydrolase / 2-oxo-4-hydroxy-4-carboxy-5-ureidoimidazoline decarboxylase (TTHL, K13484): Arabidopsis TTL
hydroxyisourate hydrolase (HIUH, K19964)

## History
EC 3.5.2.17 created 2004

## References
Raychaudhuri A and Tipton PA. A familiar motif in a new context: the catalytic mechanism of hydroxyisourate hydrolase. Biochemistry 42:6848-52 (2003) PMID:12779339
Raychaudhuri A and Tipton PA. Cloning and expression of the gene for soybean hydroxyisourate hydrolase. Localization and implications for function and mechanism. Plant Physiol 130:2061-8 (2002) PMID:12481089
Sarma AD et al. Identification and purification of hydroxyisourate hydrolase, a novel ureide-metabolizing enzyme. J Biol Chem 274:33863-5 (1999) PMID:10567345
